Pathway figure: Kv10.1 potassium channel, driver of hypoxia-induced EMT and breast cancer cell aggressiveness
Paper: The Kv10.1 potassium channel, driver of hypoxia-induced EMT and breast cancer cell aggressiveness. Mélanie Laîné, et al. Cancer Cell Int. 2025;25(NA). PMC12673720, F7
Automatic matches of the figure's words to Homo sapiens gene names (unchecked): KCNH1, KCNG3, ZEB1, HIF1A, ITK, SLC22A3, CDH2, PTK2, EIF2AK3

Caption: Kv10.1 channel regulates the hypoxia-induced migration and -EMT in breast cancer cells. Schematic overview of Kv10.1 channel-mediated signaling pathways in MDA-MB-231 cell. At the center of this interplay, a positive loop between HIF-1α and Kv10.1 channel. HIF-1α translocating into the nucleus it induces expression of pro-invasive genes and EMT transcription factors. Additional signaling aggressiveness pathways include a Kv10.1-driven activation of ZEB-1 affecting EMT via nuclear translocation and a separate signaling pathway via integrin-mediated activation of PFAK, engaging PERK to promote cell migration. A direct signal to PAKT is also illustrated. The artwork used in this figure was adapted from Servier Medical Art (http//smart.servier.com/). Servier Medical Art by Servier is licensed under a Creative Commons Attribution 3.0 Unported License
